UMP biosynthesis via salvage pathway in Pseudomonas syringae pv. syringae (strain B728a)

Class: Pyrimidine metabolism

Sub-pathway: UMP from uracil
Step 1 of 1: Uracil phosphoribosyltransferase, gene upp (Psyr_0969), UniProt Q4ZXU7, EC 2.4.2.9
  UMP + diphosphate = 5-phospho-alpha-D-ribose 1-diphosphate + uracil [RHEA:13017]
  Cofactors: Mg(2+)
  Regulation: Allosterically activated by GTP.
  Evidence for the pathway: by sequence model
